Floxuridine
Drosophila melanogaster, Comparative Toxicogenomics Database, MeSH D005467

Floxuridine binds to protein:
- dnk (PMID 18384378)
